# monoamine oxidase
EC 1.4.3.4
Class: Oxidoreductases > Acting on the CH-NH2 group of donors > With oxygen as acceptor
Systematic name: amine:oxygen oxidoreductase (deaminating)
Also called: adrenalin oxidase; adrenaline oxidase; amine oxidase (ambiguous); amine oxidase (flavin-containing); amine:oxygen oxidoreductase (deaminating) (flavin-containing); epinephrine oxidase; MAO; MAO A; MAO B; MAO-A; MAO-B; monoamine oxidase A; monoamine oxidase B; monoamine:O2 oxidoreductase (deaminating); polyamine oxidase (ambiguous); serotonin deaminase; spermidine oxidase (ambiguous); spermine oxidase (ambiguous); tyraminase; tyramine oxidase

## Reaction
RCH2NHR' + H2O + O2 = RCHO + R'NH2 + H2O2

## Reactions in KEGG
Tyramine + H2O + Oxygen <=> 4-Hydroxyphenylacetaldehyde + Ammonia + Hydrogen peroxide (R02382)
Aminoacetone + H2O + Oxygen <=> Methylglyoxal + Ammonia + Hydrogen peroxide (R02529)
Phenethylamine + Oxygen + H2O <=> Phenylacetaldehyde + Ammonia + Hydrogen peroxide (R02613)
Dopamine + H2O + Oxygen <=> 3,4-Dihydroxyphenylacetaldehyde + Ammonia + Hydrogen peroxide (R04300)
Tryptamine + H2O + Oxygen <=> Indole-3-acetaldehyde + Ammonia + Hydrogen peroxide (R02173)
N-Methylhistamine + H2O + Oxygen <=> Methylimidazole acetaldehyde + Ammonia + Hydrogen peroxide (R04674)
3-Hydroxykynurenamine + Oxygen <=> 4,8-Dihydroxyquinoline + Ammonia + Hydrogen peroxide (R04907)
5-Hydroxykynurenamine + H2O + Oxygen <=> 4,6-Dihydroxyquinoline + Ammonia + Hydrogen peroxide + H2O (R04908)
Citalopram + Oxygen + H2O <=> Citalopram aldehyde + Dimethylamine + Hydrogen peroxide (R08346)
L-Noradrenaline + H2O + Oxygen <=> 3,4-Dihydroxymandelaldehyde + Ammonia + Hydrogen peroxide (R02532)
Serotonin + H2O + Oxygen <=> 5-Hydroxyindoleacetaldehyde + Ammonia + Hydrogen peroxide (R02908)
L-Adrenaline + H2O + Oxygen <=> 3,4-Dihydroxymandelaldehyde + Methylamine + Hydrogen peroxide (R02919)
N-Acetylputrescine + H2O + Oxygen <=> N4-Acetylaminobutanal + Ammonia + Hydrogen peroxide (R04025)
3-Methoxytyramine + H2O + Oxygen <=> 3-Methoxy-4-hydroxyphenylacetaldehyde + Hydrogen peroxide + Ammonia (R04890)
L-Normetanephrine + H2O + Oxygen <=> 3-Methoxy-4-hydroxyphenylglycolaldehyde + Ammonia + Hydrogen peroxide (R04893)
L-Metanephrine + H2O + Oxygen <=> 3-Methoxy-4-hydroxyphenylglycolaldehyde + Hydrogen peroxide + Methylamine (R04894)
Demethylcitalopram + Oxygen + H2O <=> Citalopram aldehyde + Methylamine + Hydrogen peroxide (R08347)
Didemethylcitalopram + H2O + Oxygen <=> Citalopram aldehyde + Ammonia + Hydrogen peroxide (R08348)
RCH2NHR' + H2O + Oxygen <=> Aldehyde + R'NH2 + Hydrogen peroxide (R11354)

## Substrates
RCH2NHR'; H2O; O2

## Products
RCHO; R'NH2; H2O2

## Pathways
Glycine, serine and threonine metabolism (map00260)
Arginine and proline metabolism (map00330)
Histidine metabolism (map00340)
Tyrosine metabolism (map00350)
Phenylalanine metabolism (map00360)
Tryptophan metabolism (map00380)
Isoquinoline alkaloid biosynthesis (map00950)
Drug metabolism - cytochrome P450 (map00982)
Metabolic pathways (map01100)
Biosynthesis of secondary metabolites (map01110)

## Comment
A mitochondrial outer-membrane flavoprotein (FAD) that catalyses the oxidative deamination of neurotransmitters and biogenic amines [3]. Acts on primary amines, and also on some secondary and tertiary amines. It differs from EC 1.4.3.21, primary-amine oxidase as it can oxidize secondary and tertiary amines but not methylamine. This enzyme is inhibited by acetylenic compounds such as chlorgyline, 1-deprenyl and pargyline but, unlike EC 1.4.3.21 and EC 1.4.3.22 (diamine oxidase), it is not inhibited by semicarbazide.

## Orthologs
monoamine oxidase (MAO, aofH, K00274): human MAOA, MAOB

## History
EC 1.4.3.4 created 1961, modified 1983 (EC 1.4.3.9 created 1972, incorporated 1984), modified 2008

## References
Blaschko H. Amine oxidase. In: Boyer PD, Lardy H, Myrback K (eds). The Enzymes. 2nd ed. Vol. 8. New York: Academic Press; 1963. p. 337-351.
Dostert PL et al. Interactions of monoamine oxidase with substrates and inhibitors. Med Res Rev 9:45-89 (1989) PMID:2644497
Edmondson DE et al. Structure and mechanism of monoamine oxidase. Curr Med Chem 11:1983-93 (2004) PMID:15279562
Shih JC and Chen K. Regulation of MAO-A and MAO-B gene expression. Curr Med Chem 11:1995-2005 (2004) PMID:15279563
Tipton KF et al. Monoamine oxidases: certainties and uncertainties. Curr Med Chem 11:1965-82 (2004) PMID:15279561
De Colibus L et al. Three-dimensional structure of human monoamine oxidase A (MAO A): relation to the structures of rat MAO A and human MAO B. Proc Natl Acad Sci U S A 102:12684-9 (2005) PMID:16129825
Youdim MB et al. The therapeutic potential of monoamine oxidase inhibitors. Nat Rev Neurosci 7:295-309 (2006) PMID:16552415
Youdim MB and Bakhle YS. Monoamine oxidase: isoforms and inhibitors in Parkinson's disease and depressive illness. Br J Pharmacol 147 Suppl 1:S287-96 (2006) PMID:16402116
